PAK1 (p21 protein (Cdc42/Rac)-activated kinase 1)
Signalling relations curated in SPIKE. Organism: Homo sapiens.

Member of: PAK (family)
Upstream: PDPK1 activates (+) PAK1 by phosphorylation [King 2000, PMID 10995762]
Upstream: S1P activates (+) PAK1 by physical interaction [Maceyka 2008, PMID 18644866]
Upstream: mir-7 inhibits (-) PAK1 [Reddy 2008, PMID 18922890]
Upstream: CDC42 activates (+) PAK1 by physical interaction [Strochlic 2010, PMID 21070974] [Manser 1994, PMID 8107774]
Upstream: RAC1 activates (+) PAK1 by physical interaction [Arias-Romero 2010, PMID 20711231] [Martin 1995, PMID 7744004] [Strochlic 2010, PMID 21070974]
Upstream: PI3K activates (+) PAK1 by phosphorylation [Papakonstanti 2002, PMID 12181358]
Upstream: CDK5 inhibits (-) PAK1 by phosphorylation [Banerjee 2002, PMID 12176334]
Upstream: PIPP activates (+) PAK1 by physical interaction [Strochlic 2010, PMID 21070974]
Upstream: ERBB2 activates (+) PAK1 by phosphorylation [Adam 1998, PMID 9774445]
Upstream: CDK2 inhibits (-) PAK1 by phosphorylation [Thiel 2002, PMID 12176333]
Upstream: FMR1 activates (+) PAK1 by physical interaction [Hayashi 2007, PMID 17592139]
Upstream: Sphingolipids activates (+) PAK1 by physical interaction [Chong 2001, PMID 11278486]
Upstream: ARHGEF6 activates (+) PAK1 by physical interaction [Manser 1998, PMID 9659915]
Upstream: ARHGEF7 inhibits (-) PAK1 by physical interaction [Bagrodia 1998, PMID 9726964]
Upstream: CIB1 activates (+) PAK1 by physical interaction [Leisner 2005, PMID 16061695]
Upstream: G-beta proteins inhibits (-) PAK1 by physical interaction [Leeuw 1998, PMID 9428767]
Upstream: RILPL2 activates (+) PAK1 by physical interaction [Lise 2009, PMID 19812310]
Upstream: PAK1IP1 inhibits (-) PAK1 by physical interaction [Xia 2001, PMID 11371639]
Upstream: RAC3 activates (+) PAK1 by physical interaction [Noel 2008, PMID 17625931]
Upstream: RHOQ activates (+) PAK1 by physical interaction [Neudauer 1998, PMID 9799731]
Upstream: CHP1 activates (+) PAK1 by physical interaction [Kiosses 1999, PMID 10562284] [Aronheim 1998, PMID 9778532]
Upstream: RAC2 activates (+) PAK1 by physical interaction [Knaus 1998, PMID 9705280]
Upstream: RHOU activates (+) PAK1 by physical interaction [Tao 2001, PMID 11459829]
Upstream: PP2A inhibits (-) PAK1 by dephosphorylation [Westphal 1999, PMID 9873003]
Upstream: GRB2 activates (+) PAK1 by physical interaction [Puto 2003, PMID 12522133]
Upstream: NCK1 activates (+) PAK1 by physical interaction [Galisteo 1996, PMID 8798379]
Upstream: PPM1E inhibits (-) PAK1 by dephosphorylation [Koh 2002, PMID 11864573]
Upstream: PPM1F inhibits (-) PAK1 by dephosphorylation [Koh 2002, PMID 11864573]
Downstream: PAK1 activates (+) Cell motility [Li 2010, PMID 20811717]
Downstream: PAK1 inhibits (-) stress fibers [Li 2010, PMID 20811717]
Downstream: PAK1 activates (+) PXN by phosphorylation [Nayal 2006, PMID 16717130] [Ching 2007, PMID 17440071]
Downstream: PAK1 activates (+) FLNA by phosphorylation [Vadlamudi 2002, PMID 12198493]
Downstream: PAK1 activates (+) CTBP1 by phosphorylation [Liberali 2008, PMID 18354494]
Downstream: PAK1 activates (+) MAP2K1 by phosphorylation [Frost 1997, PMID 9351825]
Downstream: PAK1 activates (+) CTNNB1 by phosphorylation [Zhu 2011, PMID 21822311]
Interacts with: NCK1 [PMID 9755165, 10805734]; GIT2 (IP) [PMID 16628223]; ARHGEF7 [PMID 11157752, 16628223]; GRB2 [PMID 12522133]; CTTN [PMID 18344974]; RAC1 (Y2H) [PMID 7744004, 17145710]; RAF1 [PMID 17097642]; HGS (IP) [PMID 16713569]; SORBS2 (IP) [PMID 15784622]; ZC3H7A (Y2H) [PMID 20936779]; CDK11B (Y2H) [PMID 16413544, 17145710]; NCK2 (IP) [PMID 16713569]; HSP90AA1 (Y2H) [PMID 20936779]; ZNF83 (Y2H) [PMID 20936779]; ZNF418 (Y2H) [PMID 20936779]; YWHAZ (Y2H) [PMID 20936779]; YWHAG (Y2H) [PMID 20936779]; CDC42 (Y2H) [PMID 7744004, 17145710]; ZBTB18 (Y2H) [PMID 20936779]; GIT1 (IP) [PMID 16628223]; MYNN (Y2H) [PMID 20936779]; ATG5 (Y2H) [PMID 17145710]; DYRK1B (Y2H) [PMID 20936779]; IKBKE (Y2H) [PMID 17145710]; ZNF823 (Y2H) [PMID 20936779]
Interacts with: RHOU [PMID 15556869]; DVL1 [PMID 12165471]; ARHGEF6 [PMID 11157752]